MNXR195660: alcohol dehydrogenase

Reaction: ethylene glycol + NADP(+) (MNXM5) = glycolaldehyde (MNXM734590) + NADPH (MNXM738702)
Not balanced or not checked.
Compounds:
- ethylene glycol (named as in the source reaction)
- NADP(+) (MNXM5; chebi:58349), C21H25N7O17P3, charge -3, SMILES NC(=O)C1=CC=C[N+]([C@@H]2O[C@H](COP(=O)([O-])OP(=O)([O-])OC[C@H]3O[C@@H](N4C=NC5=C4N=CN=C5N)[C@H](OP(=O)([O-])[O-])[C@@H]3O)[C@@H](O)[C@H]2O)=C1
- glycolaldehyde (MNXM734590; chebi:17071), C2H4O2, charge 0, SMILES O=CCO
- NADPH (MNXM738702; chebi:57783), C21H26N7O17P3, charge -4, SMILES NC(=O)C1=CN([C@@H]2O[C@H](COP(=O)([O-])OP(=O)([O-])OC[C@H]3O[C@@H](N4C=NC5=C4N=CN=C5N)[C@H](OP(=O)([O-])[O-])[C@@H]3O)[C@@H](O)[C@H]2O)C=CC1
EC numbers: 1.1.1.1 (alcohol dehydrogenase); 1.1.1.2 (alcohol dehydrogenase (NADP(+))); 1.1.1.21 (aldose reductase)

The same reaction in each source database:
- SABIO-RK 6753: H+ + NADPH + Glycolaldehyde = NADP+ + Glycol
- ModelSEED rxn43611: NADPH + H+ + Glycolaldehyde = NADP + 1,2-Ethanediol
